Reaction: S-adenosyl-L-methionine:3'-demethylstaurosporine O-methyltransferase
KEGG reaction R05757

Equation
S-Adenosyl-L-methionine + 3'-Demethylstaurosporine <=> S-Adenosyl-L-homocysteine + Staurosporine

Compounds
* S-Adenosyl-L-methionine (C00019, C15H22N6O5S)
* S-Adenosyl-L-homocysteine (C00021, C14H20N6O5S)
* Staurosporine (C02079, C28H26N4O3)
* 3'-Demethylstaurosporine (C07349, C27H24N4O3)

Substrate-product pairs
* S-Adenosyl-L-methionine / S-Adenosyl-L-homocysteine (RC00003)
* Staurosporine / 3'-Demethylstaurosporine (RC00466)

Pathways
* Staurosporine biosynthesis (map00404)
* Metabolic pathways (map01100)
* Biosynthesis of secondary metabolites (map01110)

Modules
* Staurosporine biosynthesis, tryptophan => staurosporine (M00805)

Enzymes
* 3'-demethylstaurosporine O-methyltransferase (EC 2.1.1.139)

Orthologs
* O-methyltransferase StaMB (staMB, K20082)

Cross-references
* RHEA: 11699
